EIF4ENIF1 (Homo sapiens): relations recorded in PhosphoSitePlus

EIF4ENIF1 has its phosphorylation controlled by MAPK8 [PMID 19276368, 19690332, 20068231, 20736484, 21406692, 21413766 and 23 more].